# 4-Methyl-3-oxopentanoyl-[acyl-carrier-protein]
KEGG compound C22369
Also called: 3-Keto-4-methylvaleryl-[acyl-carrier-protein]

Properties
  Formula: C6H9O2SR

Reactions
  2-Methylpropanoyl-CoA + Malonyl-[acyl-carrier protein] <=> 4-Methyl-3-oxopentanoyl-[acyl-carrier-protein] + CoA + CO2 (R12733, EC 2.3.1.300)

Comment
  Generic compound in reaction hierarchy

Cross-references
  PubChem: 497619729
